Organism: Escherichia coli O17:K52:H18 (strain UMN026 / ExPEC)

Sub-pathway: sn-glycerol 3-phosphate from glycerol
Step 1 of 1: Glycerol kinase, gene glpK (ECUMN_4454), UniProt B7NFM3, EC 2.7.1.30
  glycerol + ATP = sn-glycerol 3-phosphate + ADP + H(+) [RHEA:21644]
  Regulation: Activity of this regulatory enzyme is affected by several metabolites. Allosterically and non-competitively inhibited by fructose 1,6-bisphosphate (FBP) and unphosphorylated phosphocarrier protein EIIA-Glc (III-Glc), an integral component of the bacterial phosphotransferase (PTS) system.
  Function: Key enzyme in the regulation of glycerol uptake and metabolism. Catalyzes the phosphorylation of glycerol to yield sn-glycerol 3-phosphate.
  Evidence for the pathway: by sequence model

Sub-pathway: glycerone phosphate from sn-glycerol 3-phosphate (anaerobic route)
Step 1 of 1: Anaerobic glycerol-3-phosphate dehydrogenase subunit B, gene glpB (ECUMN_2582), UniProt B7N5K6, EC 1.1.5.3
  a quinone + sn-glycerol 3-phosphate = dihydroxyacetone phosphate + a quinol [RHEA:18977]
  Cofactors: FMN
  Evidence for the pathway: by sequence model

Pathway: glycerol degradation via glycerol kinase pathway (polyol metabolism) in Escherichia coli O17:K52:H18 (strain UMN026 / ExPEC).
